Causal activity model. Organism: Schizosaccharomyces pombe.

1. guanyl-nucleotide exchange factor activity, enabled by vps901 [evidence: GO_REF:0000002]
   part of: early endosome to late endosome transport
   directly positively regulates (+) step 2 (ypt5 protein-macromolecule adaptor activity) [evidence: GO_REF:0000002]
2. protein-macromolecule adaptor activity, enabled by ypt5 [evidence: GO_REF:0000002]
   occurs in: early endosome membrane [PMID 8374169]
   part of: endosomal vesicle fusion (part of early endosome to late endosome transport) [PMID 8374169]
   directly positively regulates (+) step 3 (CORVET complex protein-macromolecule adaptor activity) [evidence: GO_REF:0000002]
3. protein-macromolecule adaptor activity, enabled by CORVET complex (made of pep3, vps11, vps16, vps3, vps33, vps8) [curator inference: GO_REF:00000111]
   part of: endosomal vesicle fusion (part of early endosome to late endosome transport) [GO_REF:00000111]
   is constitutively upstream of step 7 (vacuolar HOPS complex protein-macromolecule adaptor activity); step 4 (SNARE complex SNAP receptor activity)
4. SNAP receptor activity, enabled by SNARE complex (made of pep12, vsl1, vti1, ykt6) [curator inference: GO_REF:00000111]
   part of: endosomal vesicle fusion [GO_REF:00000111]
5. guanyl-nucleotide exchange factor activity, enabled by Mon1-Ccz1 complex (made of ccz1, mon1) [sequence orthology: GO_REF:0000024]
   part of: late endosome to vacuole transport [GO_REF:00000111]
   directly positively regulates (+) step 6 (ypt7 GTPase activity) [sequence orthology: GO_REF:0000024]
6. GTPase activity, enabled by ypt7 [author statement supported by traceable reference: PMID 9443913]
   occurs in: late endosome [GO_REF:0000033]
   part of: late endosome to vacuole transport [GO_REF:0000024]
   directly positively regulates (+) step 7 (vacuolar HOPS complex protein-macromolecule adaptor activity) [author statement supported by traceable reference: PMID 9443913]
7. protein-macromolecule adaptor activity, enabled by vacuolar HOPS complex (made of SPAC16A10.03c, pep3, vam6, vps11, vps16, vps33, vps41) [curator inference: GO_REF:00000111]
   part of: late endosome to vacuole transport [GO_REF:0000024]

Gene products: SPAC16A10.03c, ccz1, mon1, pep12, pep3, vam6, vps11, vps16, vps3, vps33, vps41, vps8, vps901, vsl1, vti1, ykt6, ypt5, ypt7

Model: early endosome to late endosome transport (GO:0045022) late endosome to vacuole transport (GO:0045324)